Reaction: (a-D-mannosyl)2-b-D-mannosyl-N-acetylglucosamine + 2 H2O = alpha-D-Manp-(1->4)-beta-D-GlcpNAc + 2 D-mannose
Mass and charge balanced.
Compounds:
- (a-D-mannosyl)2-b-D-mannosyl-N-acetylglucosamine (MNXM1103678; chebi:188319), C26H45NO21, charge 0, SMILES CC(=O)N[C@@H]1[C@@H](O)[C@H](O[C@H]2O[C@@H](CO)[C@H](O)[C@@H](O[C@H]3O[C@@H](CO)[C@H](O)[C@@H](O[C@@H]4O[C@@H](CO)[C@H](O)[C@@H](O)[C@H]4O)[C@H]3O)[C@H]2O)[C@@H](CO)O[C@H]1O
- H2O (WATER; mnx:WATER), H2O, charge 0, SMILES [H]O[H]
- alpha-D-Manp-(1->4)-beta-D-GlcpNAc (MNXM1364042; chebi:150430), C14H25NO11, charge 0, SMILES CC(=O)N[C@@H]1[C@@H](O)[C@H](O[C@H]2O[C@H](CO)[C@@H](O)[C@H](O)[C@@H]2O)[C@@H](CO)O[C@H]1O
- D-mannose (MNXM1364107; chebi:4208), C6H12O6, charge 0, SMILES OC[C@H]1OC(O)[C@@H](O)[C@@H](O)[C@@H]1O

The same reaction in each source database:
- BiGG: 2 D-Mannose + Beta-1,4-mannose-N-acetylglucosamine = 2 H2O H2O + (alpha-D-mannosyl)2-beta-D-mannosyl-N-acetylglucosamine
- VMH: 2 Water + (alpha-D-mannosyl)2-beta-D-mannosyl-N-acetylglucosamine => 2 D-Mannose + beta-1,4-mannose-N-acetylglucosamine

Names: Alpha-mannosidase; Alpha-mannosidase, lysosomal

Source identifiers: BiGG A_MANASE, BiGG A_MANASEly, VMH A_MANASE, VMH A_MANASEly
MetaNetX MNXR96148
